# Isocitrate dehydrogenase [NADP] cytoplasmic (IDH1, UniProt O75874)

Organism: Homo sapiens
Cofactors: Magnesium
EC: 1.1.1.42
Copies in the complex: 2

## Reactions catalysed
Isocitric acid + NADP => Oxoglutaric acid + NADPH + Carbon dioxide
Isocitric acid + NADP <=> Oxoglutaric acid + NADPH